# PHK

Organism: Bos taurus
Source: iPTMnet
Note: the organism is that of the substrates

Substrates (phosphorylation sites) (2):
- GAP43 (growth associated protein 43): S41 (UniProt); PMID 2140056
- NRGN (neurogranin): S36 (UniProt); PMID 1824695
